CFAP206 in sperm motility and mucociliary clearance in Xenopus.
Organism: Xenopus laevis
Type: Gene Ontology causal activity model
Gene products: cfap206.L, foxj1.L

Activities in causal order:
1. activity of cfap206.L [mutant phenotype: PMID 32376681]
   occurs in: axoneme (part of cilium (part of multiciliated epidermal cell)) [PMID 32376681]
   is causally upstream of or within step 2 (regulation of cilium beat frequency involved in ciliary motility) [mutant phenotype: PMID 32376681]

2. regulation of cilium beat frequency involved in ciliary motility
   occurs in: multiciliated epidermal cell [PMID 32376681]

3. activity of foxj1.L [ectopic expression: PMID 32376681]
   part of: regulation of DNA-templated transcription (input cfap206.L) [PMID 32376681]
Other statements:
- cfap206.L
- foxj1.L
- molecular_function
- regulation of DNA-templated transcription